Organism: Homo sapiens
Category: Metabolite Pathway / Drug Action

Compounds and other labels in the diagram:
Yohimbine

Pathway: Yohimbine Drug Metabolism Action Pathway (SMP0143739, PW145407)